Reaction: Reduced glutathione + Bromoacetate <-> Br- + 2-S-Glutathionyl acetate (SABIO-RK)

Escherichia coli: glutathione transferase (EC 2.5.1.18), gstB (P0ACA7). Source: Recruitment of genes and enzymes conferring resistance to the nonnatural toxin bromoacetate (PMID 20921376).
  Bromoacetate + Reduced glutathione => 2-S-Glutathionyl acetate + Br-; rate law Michaelis-Menten; recombinant; pH 7, 25 °C; concentration(Reduced glutathione) 0.0015 M, Km(Bromoacetate) 0.005 ± 0.0003 M, kcat/Km(Bromoacetate) 5400 M^-1 s^-1, specific enz. activity 0.000175 mol s^-1 g^-1, kcat 27 ± 1 s^-1